Brugada syndrome
Organism: Homo sapiens
Source: UniProt keyword, keyword

Members (10):
CACNA1C, CACNB2, GPD1L, HCN4, KCND3, KCNE3, SCN1B, SCN2B, SCN3B, SCN5A